# UDP-N-acetylmuramate
KEGG compound C01050
Also called: UDP-N-acetyl-alpha-D-muramate; UDP-N-acetylmuramic acid; UDP-MurNAc

Properties
- Formula: C20H31N3O19P2
- Exact mass: 679.1027
- Mol weight: 679.42

Reactions
- UDP-N-acetylmuramate + NAD+ <=> UDP-N-acetyl-3-(1-carboxyvinyl)-D-glucosamine + NADH + H+ (R03191, EC 1.3.1.98)
- UDP-N-acetylmuramate + NADP+ <=> UDP-N-acetyl-3-(1-carboxyvinyl)-D-glucosamine + NADPH + H+ (R03192, EC 1.3.1.98)
- ATP + UDP-N-acetylmuramate + L-Alanine <=> ADP + Orthophosphate + UDP-N-acetylmuramoyl-L-alanine (R03193, EC 6.3.2.8)
- ATP + UDP-N-acetylmuramate + L-Alanyl-gamma-D-glutamyl-meso-2,6-diaminoheptanedioate <=> ADP + Orthophosphate + UDP-N-acetylmuramoyl-L-alanyl-gamma-D-glutamyl-meso-2,6-diaminopimelate (R10901, EC 6.3.2.45)
- N-Acetylmuramic acid alpha-1-phosphate + UTP <=> UDP-N-acetylmuramate + Diphosphate (R11025, EC 2.7.7.99)

Pathways
- Amino sugar and nucleotide sugar metabolism (map00520)
- Peptidoglycan biosynthesis (map00550)
- Metabolic pathways (map01100)
- Biosynthesis of nucleotide sugars (map01250)

Modules
- UDP-MurNAc biosynthesis, Fru-6P => UDP-MurNAc (M00995)
- UDP-MurNAc biosynthesis, anhMurNAc => UDP-MurNAc (M00996)

Classification
- Nucleotide sugars [br08020.html] > Monosaccharides vs nucleotides

Cross-references
- PubChem: 4292
- PDB-CCD: EPZ[PDBj]
- NIKKAJI: J710.466I
